Triazoles
Homo sapiens, Comparative Toxicogenomics Database, MeSH D014230

Triazoles analog results in increased expression of protein:
- BAX, CCNB1, CDK1, CDK7 (PMID 32217108)

Triazoles analog results in decreased activity of protein:
- ACHE, CA1, CA2 (PMID 29131470)

Triazoles analog results in increased cleavage of protein:
- CASP3, CASP9, PARP1 (PMID 32217108)

Triazoles binds to protein:
- ACHE (PMID 20412789)

Triazoles analog results in decreased expression of protein:
- BCL2 (PMID 32217108)

Triazoles results in decreased activity of protein:
- METAP2 (PMID 12718546)

Triazoles results in decreased activity of protein alternative form:
- NR1I3 (PMID 21778469)

Triazoles results in increased activity of protein alternative form:
- NR1I3 (PMID 21778469)

Interactions in context:
- Triazoles analog binds to and results in decreased activity of CRHR1 protein (PMID 11720866)
- Triazoles binds to and results in increased activity of HCAR3 protein (PMID 16480258)
- manganese chloride inhibits the reaction [Triazoles results in decreased activity of METAP2 protein] (PMID 12718546)

Effects on cell and tissue processes:
- Triazoles analog results in increased apoptotic nuclear changes, in A549 Cells (PMID 32217108)
- Triazoles analog results in increased cell death, in HL-60 Cells (PMID 29944877)
- Triazoles analog results in increased cell death, in HCT116 Cells (PMID 29944877)
- Triazoles analog results in increased cell death, in MCF-7 Cells (PMID 29944877)
- Triazoles analog results in decreased cell growth, in HL-60 Cells (PMID 29944877)
- Triazoles analog results in decreased cell growth, in Jurkat Cells (PMID 29944877)
- Triazoles analog results in decreased cell growth, in MCF-7 Cells (PMID 29944877)
- Triazoles analog results in decreased cell growth, in HCT116 Cells (PMID 29944877)
- Triazoles affects mitochondrial DNA metabolic process, in Fetal Blood (PMID 32653801)
- [[Paclitaxel results in decreased regulation of cellular response to drug] which results in increased susceptibility to Triazoles analog] which results in increased negative regulation of cell migration, in A549 Cells (PMID 32217108)
- Triazoles analog results in increased negative regulation of cell population proliferation, in A549 Cells (PMID 32217108)
- Triazoles analog results in increased negative regulation of cell population proliferation, in Hep G2 Cells (PMID 32217108)
- Triazoles analog results in increased negative regulation of cell population proliferation, in HeLa Cells (PMID 32217108)
- Triazoles analog results in increased negative regulation of cell population proliferation, in MCF-7 Cells (PMID 32217108)
- Triazoles analog results in increased negative regulation of cell population proliferation, in Stomach, Cell Line, Tumor (PMID 32217108)
- [[Paclitaxel results in decreased regulation of cellular response to drug] which results in increased susceptibility to Triazoles analog] which results in increased negative regulation of epithelial to mesenchymal transition, in A549 Cells (PMID 32217108)
- Triazoles analog results in increased negative regulation of G2/M transition of mitotic cell cycle, in A549 Cells (PMID 32217108)
- Triazoles analog results in increased negative regulation of microtubule polymerization, in A549 Cells (PMID 32217108)
- Triazoles analog results in increased negative regulation of mitochondrial membrane potential, in A549 Cells (PMID 32217108)
- Triazoles analog results in decreased neuron projection development, in Fetus, Mesencephalon, Cell Line, Transformed (PMID 29944877)
- [[Paclitaxel results in decreased regulation of cellular response to drug] which results in increased susceptibility to Triazoles analog] which results in increased positive regulation of extrinsic apoptotic signaling pathway, in A549 Cells (PMID 32217108)
- Triazoles analog results in increased positive regulation of intrinsic apoptotic signaling pathway, in A549 Cells (PMID 32217108)
- [Paclitaxel results in decreased regulation of cellular response to drug] which results in increased susceptibility to Triazoles analog, in A549 Cells (PMID 32217108)
- [[Paclitaxel results in decreased regulation of cellular response to drug] which results in increased susceptibility to Triazoles analog] which results in decreased expression of ABCB1 protein, in A549 Cells (PMID 32217108)
- [[Paclitaxel results in decreased regulation of cellular response to drug] which results in increased susceptibility to Triazoles analog] which results in decreased expression of CDH2 protein, in A549 Cells (PMID 32217108)
- [[Paclitaxel results in decreased regulation of cellular response to drug] which results in increased susceptibility to Triazoles analog] which results in decreased expression of TWIST1 protein, in A549 Cells (PMID 32217108)
- [[Paclitaxel results in decreased regulation of cellular response to drug] which results in increased susceptibility to Triazoles analog] which results in decreased expression of VIM protein, in A549 Cells (PMID 32217108)
- [[Paclitaxel results in decreased regulation of cellular response to drug] which results in increased susceptibility to Triazoles analog] which results in increased cleavage of CASP3 protein, in A549 Cells (PMID 32217108)
- [[Paclitaxel results in decreased regulation of cellular response to drug] which results in increased susceptibility to Triazoles analog] which results in increased cleavage of CASP8 protein, in A549 Cells (PMID 32217108)
- [[Paclitaxel results in decreased regulation of cellular response to drug] which results in increased susceptibility to Triazoles analog] which results in increased cleavage of PARP1 protein, in A549 Cells (PMID 32217108)
- [[Paclitaxel results in decreased regulation of cellular response to drug] which results in increased susceptibility to Triazoles analog] which results in increased expression of CDH1 protein, in A549 Cells (PMID 32217108)
- [[Paclitaxel results in decreased regulation of cellular response to drug] which results in increased susceptibility to Triazoles analog] which results in increased expression of FASLG protein, in A549 Cells (PMID 32217108)
- [[Paclitaxel results in decreased regulation of cellular response to drug] which results in increased susceptibility to Triazoles analog] which results in increased expression of FAS protein, in A549 Cells (PMID 32217108)
